Purvis2008 - A molecular signaling model of platelet phosphoinositide and calcium regulation during homeostasis and P2Y1 activation (BioModels MODEL1805150001)

Organism: Homo sapiens
Publication: PMID 18596227
Annotated as: GO:0050848, GO:1905219, GO:0042592

Mathematical model
Publication: A molecular signaling model of platelet phosphoinositide and calcium regulation during homeostasis and P2Y1 activation. | Purvis JE, Chatterjee MS, Brass LF, Diamond SL | Blood , 11/ 2008 , Volume 112 , Issue 10 , pages: 4069-4079 , PubMed ID: 18596227 | Institute for Medicine and Engineering, University of Pennsylvania, Philadelphia, USA. | To quantify how various molecular mechanisms are integrated to maintain platelet homeostasis and allow responsiveness to adenosine diphosphate (ADP), we developed a computational model of the human platelet. Existing kinetic information for 77 reactions, 132 fixed kinetic rate constants, and 70 species was combined with electrochemical calculations, measurements of platelet ultrastructure, novel experimental results, and published single-cell data. The model accurately predicted: (1) steady-state resting concentrations for intracellular calcium, inositol 1,4,5-trisphosphate, diacylglycerol, phosphatidic acid, phosphatidylinositol, phosphatidylinositol phosphate, and phosphatidylinositol 4,5-bisphosphate; (2) transient increases in intracellular calcium, inositol 1,4,5-trisphosphate, and G(q)-GTP in response to ADP; and (3) the volume of the platelet dense tubular system. A more stringent test of the model involved stochastic simulation of individual platelets, which display an asynchronous calcium spiking behavior in response to ADP. Simulations accurately reproduced the broad frequency distribution of measured spiking events and demonstrated that asynchronous spiking was a consequence of stochastic fluctuations resulting from the small volume of the platelet. The model also provided insights into possible mechanisms of negative-feedback signaling, the relative potency of platelet agonists, and cell-to-cell variation across platelet populations. This integrative approach to platelet biology offers a novel and complementary strategy to traditional reductionist methods.

Compartments: compartment (size 1)

Species
- SERCA_E1: initial 0. e1 = open conformation?
- SERCA_E2: initial 0. e2 = closed conformation?
- Ca_cyt: initial 0; KEGG C00076; GO:0005829
- IP3Ri1: initial 0. inositol triphosphate receptor
- IP3Rn: initial 0. inositol triphosphate receptor
- IP3R0: initial 0. inositol triphosphate receptor
- IP3Ra: initial 0. inositol triphosphate receptor
- IP3Ri2: initial 0. inositol triphosphate receptor
- IP3Rs: initial 0. inositol triphosphate receptor
- Ca_dts: initial 0; KEGG C00076; GO:0031094. dts = dense tubular system?
- Ca_prp: initial 0; KEGG C00076; NCIT:C106557
- PI: initial 0. Phosphoinositide?
- SERCA_E1-Ca_2: symbol SERCA_E1_Ca_2; initial 0
- SERCA_E1-Ca: symbol SERCA_E1_Ca; initial 0
- DAG: initial 0; KEGG C00165
- I1P: initial 0; KEGG C01177
- PIP_2: initial 0; KEGG C04637. Phosphatidylinositol 4,5-bisphosphate
- IP_2: initial 0. inositol diphosphate?
- PIP: initial 0. phosphatidylinositol
- PLC-B*: symbol PLC_B; initial 0; UniProt Q9NQ66 PLCB1
- PLC-B*-PIP_2: symbol PLC_B__PIP_2; initial 0
- PLC-B*-PI: symbol PLC_B__PI; initial 0
- I: initial 0; KEGG C00137
- I4P: initial 0; KEGG C03546
- IP_3: initial 0
- PA: initial 0. plasminogen activator? platelet aggreg?
- CDPDG: initial 0; KEGG C00269. Cytidine Diphosphate Diglycerides
- CTP: initial 0. Cyclic thrombocytopenia
- PKC: initial 0; EC 2.7.11.13
- PKC_a: initial 0; EC 2.7.11.13
- PKC-Ca_cyt: symbol PKC_Ca_cyt; initial 0
- PKC_a-Ca_cyt: symbol PKC_a_Ca_cyt; initial 0
- PKC-Ca_cyt-DAG: symbol PKC_Ca_cyt_DAG; initial 0
- PKC_a-Ca_cyt-DAG: symbol PKC_a_Ca_cyt_DAG; initial 0
- P2Y*_1: symbol P2Y__1; initial 0; UniProt P47900 P2RY1
- P2Y_1: initial 0; UniProt P47900 P2RY1
- P2Y*_1-ADP: symbol P2Y__1_ADP; initial 0; UniProt P47900 P2RY1
- P2Y_1-ADP: symbol P2Y_1_ADP; initial 0; UniProt P47900 P2RY1
- P2Y*_1-ADP-G_q-GDP: symbol P2Y__1_ADP_G_q_GDP; initial 0; UniProt P47900 P2RY1
- P2Y_1-G_q-GDP: symbol P2Y_1_G_q_GDP; initial 0; UniProt P47900 P2RY1
- P2Y*_1-G_q-GDP: symbol P2Y__1_G_q_GDP; initial 0; UniProt P47900 P2RY1
- P2Y_1-ADP-G_q-GDP: symbol P2Y_1_ADP_G_q_GDP; initial 0; UniProt P47900 P2RY1
- G_q-GDP: symbol G_q_GDP; initial 0; KEGG C00035; UniProt P50148 GNAQ
- ADP: initial 0; KEGG C00008
- P2Y*_1-ADP_G_q-GDP: symbol P2Y__1_ADP_G_q_GDP_0; initial 0; UniProt P47900 P2RY1
- P2Y*_1-G_q: symbol P2Y__1_G_q; initial 0; UniProt P47900 P2RY1
- P2Y*_1-G_q-GTP: symbol P2Y__1_G_q_GTP; initial 0; UniProt P47900 P2RY1
- P2Y*_1-ADP-G_q: symbol P2Y__1_ADP_G_q; initial 0; UniProt P47900 P2RY1
- P2Y*_1-ADP-GTP: symbol P2Y__1_ADP_GTP; initial 0; UniProt P47900 P2RY1
- G_q-GTP: symbol G_q_GTP; initial 0; KEGG C00044; UniProt P50148 GNAQ
- P2Y*_1-ADP-G_q-GTP: symbol P2Y__1_ADP_G_q_GTP; initial 0; UniProt P47900 P2RY1
- G_alpha-GDP: symbol G_alpha_GDP; initial 0; InterPro IPR001019; KEGG C00035
- G_beta_gamma: initial 0; Reactome R-HSA-167434; InterPro IPR001632
- G_alpha-GTP: symbol G_alpha_GTP; initial 0; KEGG C00044; InterPro IPR001019
- PLC-B: symbol PLC_B_0; initial 0; UniProt Q9NQ66 PLCB1
- PLC-B*-G_q-GTP: symbol PLC_B__G_q_GTP; initial 0
- PLC-B-G_q-GDP: symbol PLC_B_G_q_GDP; initial 0
- SERCA_E1-P-Ca: symbol SERCA_E1_P_Ca; initial 0
- SERCA_E2-P-Ca: symbol SERCA_E2_P_Ca; initial 0
- SERCA_E2-P: symbol SERCA_E2_P; initial 0
- SERCA_E2-P-Ca_2: symbol SERCA_E2_P_Ca_2; initial 0
- PLC-B*-PIP: symbol PLC_B__PIP; initial 0
- PIK: initial 0. Phosphoinositide kinase?
- PIPK: initial 0
- PIP_2-P: symbol PIP_2_P; initial 0
- IPP: initial 0
- IP_2-P: symbol IP_2_P; initial 0
- IP_3-P: symbol IP_3_P; initial 0
- DGK: initial 0; PR:000022432
- CDS: initial 0
- PIS: initial 0
- GDP: initial 0; KEGG C00035
- GTP: initial 0; KEGG C00044
- IP3R_total: initial 0. inositol triphosphate receptor
- pIP3R0: initial 0

Reactions
1. r01_SERCA shuttling: SERCA_E2 <=> SERCA_E1
   rate = compartment * f01(r01_k1, SERCA_E2, r01_k_1, SERCA_E1)
2. r02_Ca2+cyt binding SERCA: SERCA_E1 + 2 Ca_cyt <=> SERCA_E1-Ca_2
   rate = compartment * f02(r02_k1, SERCA_E1, Ca_cyt, r02_k_1, SERCA_E1_Ca_2)
3. r03_Phosphorylation of SERCA: SERCA_E1-Ca <=> SERCA_E1-P-Ca
   rate = compartment * f03(r03_k1, SERCA_E1_Ca, r03_k_1, SERCA_E1_P_Ca)
4. r04_Ca2+ transport across IM: SERCA_E1-P-Ca <=> SERCA_E2-P-Ca
   rate = compartment * f04(r04_k1, SERCA_E1_P_Ca, r04_k_1, SERCA_E2_P_Ca)
5. r05_Ca2+dts release into DTS: SERCA_E2-P-Ca_2 <=> SERCA_E2-P + 2 Ca_dts
   rate = compartment * f05(r05_k1, SERCA_E2_P_Ca_2, r05_k_1, SERCA_E2_P, Ca_dts)
6. r06_SERCA dephosphorylation: SERCA_E2-P <=> SERCA_E2
   rate = compartment * f06(r06_k1, SERCA_E2_P, r06_k_1, SERCA_E2)
7. r07_IP3R inhibition: IP3Rn + Ca_cyt <=> IP3Ri1
   rate = compartment * f07(IP3Rn, Ca_cyt, IP3Ri1, r07_k1, r07_L1, r07_I2, r07_L3, r07_k_1, r07_I_2)
8. r08_IP3R binding IP3: IP3Rn + IP_3 <=> IP3R0
   modifier: Ca_cyt (lowers the rate)
   rate = compartment * f08(IP3Rn, IP_3, Ca_cyt, IP3R0, r08_k2, Missing_r08_L3, r08_I_4, Missing_r08_L1, r08_k_2, r08_I_4, r08_L5)
9. r09_IP3R activation: IP3R0 + Ca_cyt <=> IP3Ra
   rate = compartment * f09(IP3R0, r09_k4, r09_L5, r09_I6, Ca_cyt, IP3Ra, r09_L1, r09_k_4, r09_I_6)
10. r10_IP3R inhibition: IP3Ra + Ca_cyt <=> IP3Ri2
   rate = compartment * f10(IP3Ra, r10_k1, r10_L1, r10_I2, Ca_cyt, IP3Ri2, r10_k_1, r10_I_2)
11. r11_IP3R closing: IP3R0 <=> IP3Rs
   modifier: Ca_cyt (lowers the rate)
   rate = compartment * f11(IP3R0, r11_k3, r11_L5, Ca_cyt, IP3Rs, r11_k_3)
12. r12_Ca2+ release from DTS: Ca_dts <=> Ca_cyt
   rate = compartment * f12(N_IP3R, P0, gamma_IP3R, e, Psi_IM)
13. r13_Ca2+ leak across PM: Ca_prp <=> Ca_cyt
   rate = compartment * f13(SA_PM, gamma_leak, Psi_PM)
14. r14_PLC-þ* binding PI: PLC-B* + PI <=> PLC-B*-PI
   rate = compartment * f14(r14_k1, PLC_B, PI, r14_k_1, PLC_B__PI)
15. r15_PLC-þ* hydrolyzing PI: PI => DAG + I1P
   rate = compartment * f15(r15_kcat, PI)
16. r16_PLC-þ* binding PIP: PLC-B* + PIP <=> PLC-B*-PIP
   rate = compartment * f16(r16_k1, PLC_B, PIP, r16_k_1, PLC_B__PIP)
17. r17_PLC-þ* hydrolyzing PIP: PIP => DAG + IP_2
   rate = compartment * f17(r17_kcat, PIP)
18. r18_PLC-þ* binding PIP2: PLC-B* + PIP_2 <=> PLC-B*-PIP_2
   rate = compartment * f18(r18_k1, PLC_B, PIP_2, r18_k_1, PLC_B__PIP_2)
19. r19_PLC-þ* hydrolyzing PIP2: PIP_2 => DAG + IP_3
   rate = compartment * f19(r19_kcat, PIP_2)
20. r20_Phosphorylation of PI: PI => PIP
   modifier: PIK (raises the rate)
   rate = compartment * f20(r20_kcat, PIK, PI, r20_Km)
21. r21_Phosphorylation of PIP: PIP => PIP_2
   modifier: PIPK (raises the rate)
   rate = compartment * f21(r21_kcat, PIPK, PIP, r21_Km)
22. r22_Dephosphorylation of PIP2: PIP_2 => PIP
   modifier: PIP_2-P (raises the rate)
   rate = compartment * f22(r22_kcat, PIP_2_P, PIP_2, r22_Km)
23. r23_Dephosphorylation of I1P: I1P => I
   modifier: IPP (raises the rate)
   rate = compartment * f23(r23_kcat, IPP, I1P, r23_Km)
24. r24_Dephosphorylation of I4P: I4P => I
   modifier: IPP (raises the rate)
   rate = compartment * f24(r24_kcat, IPP, I4P, r24_Km)
25. r25_Dephosphorylation of IP2: IP_2 => I4P
   modifier: IP_2-P (raises the rate)
   rate = compartment * f25(r25_kcat, IP_2_P, IP_2, r25_Km)
26. r26_Dephosphorylation of IP3: IP_3 => IP_2
   modifier: IP_3-P (raises the rate)
   rate = compartment * f26(r26_kcat, IP_3_P, IP_3, r26_Km)
27. r27_Phosphorylation of DAG: DAG => PA
   modifier: DGK (raises the rate)
   rate = compartment * f27(r27_kcat, DGK, DAG, r27_Km)
28. r28_Synthesis of CDPDG: CTP + PA => CDPDG
   modifiers: CDS (raises the rate), I (lowers the rate)
   rate = compartment * f28(r28_kcat, CDS, CTP, PA, r28_Km1, r28_Km2, I, CDPDG)
29. r29_Synthesis of PI: CDPDG + I => PI
   modifier: PIS (raises the rate)
   rate = compartment * f29(r29_kcat, PIS, CDPDG, I, r29_Km1, r29_Km2)
30. r30_Activation of PKC: PKC <=> PKC_a
   rate = compartment * f30(r30_k1, PKC, r30_k_1, PKC_a)
31. r31_Activation of PKC·Ca2+cyt: PKC-Ca_cyt <=> PKC_a-Ca_cyt
   rate = compartment * f31(r31_k1, PKC_Ca_cyt, r31_k_1, PKC_a_Ca_cyt)
32. r32_Activation of PKC·Ca2+cyt ·DG: PKC-Ca_cyt-DAG <=> PKC_a-Ca_cyt-DAG
   rate = compartment * f32(r32_k1, PKC_Ca_cyt_DAG, r32_k_1, PKC_a_Ca_cyt_DAG)
33. r33_PKC binding Ca2+cyt: PKC + Ca_cyt <=> PKC-Ca_cyt
   rate = compartment * f33(r33_kon, PKC, Ca_cyt, r33_koff, PKC_Ca_cyt)
34. r34_PKC·Ca2+cyt binding DAG: PKC-Ca_cyt + DAG <=> PKC-Ca_cyt-DAG
   rate = compartment * f34(r34_kon, PKC_Ca_cyt, DAG, r34_koff, PKC_Ca_cyt_DAG)
35. r35_PKCa binding Ca2+cyt: PKC_a + Ca_cyt <=> PKC_a-Ca_cyt
   rate = compartment * f35(r35_kon, PKC_a, Ca_cyt, r35_koff, PKC_a_Ca_cyt)
36. r36_PKCa·Ca2+cyt binding DAG: PKC_a-Ca_cyt + DAG <=> PKC_a-Ca_cyt-DAG
   rate = compartment * f36(r36_kon, PKC_a_Ca_cyt, DAG, r36_koff, PKC_a_Ca_cyt_DAG)
37. r37_Activation of P2Y1: P2Y_1 <=> P2Y*_1
   rate = compartment * f37(r37_k1, P2Y_1, r37_Kact, P2Y__1)
38. r38_Activation of P2Y1·ADP: P2Y_1-ADP <=> P2Y*_1-ADP
   rate = compartment * f38(r38_alpha, r38_k1, P2Y_1_ADP, r38_Kact, P2Y__1_ADP)
39. r39_Activation of P2Y1·Gq·GDP: P2Y_1-G_q-GDP <=> P2Y*_1-G_q-GDP
   rate = compartment * f39(r39_beta, r39_k1, P2Y_1_G_q_GDP, r39_Kact, P2Y__1_G_q_GDP)
40. r40_Activation of P2Y1·ADP·Gq·GDP: P2Y_1-ADP-G_q-GDP <=> P2Y*_1-ADP-G_q-GDP
   rate = compartment * f40(r40_alpha, r40_beta, r40_delta, r40_k1, P2Y_1_ADP_G_q_GDP, r40_Kact, P2Y__1_ADP_G_q_GDP)
41. r41_P2Y1* binding Gq·GDP: P2Y*_1 + G_q-GDP <=> P2Y*_1-ADP-G_q-GDP
   rate = compartment * f41(r41_beta, r41_k11, P2Y__1, G_q_GDP, r41_Kq, P2Y__1_ADP_G_q_GDP)
42. r42_P2Y1*·ADP binding Gq·GDP: P2Y*_1-ADP + G_q-GDP <=> P2Y*_1-ADP_G_q-GDP
   rate = compartment * f42(r42_beta, r42_k11, P2Y__1_ADP, G_q_GDP, r42_delta, r42_gamma, r42_Kg, P2Y__1_ADP_G_q_GDP_0)
43. r43_P2Y1 binding ADP: P2Y_1 + ADP <=> P2Y_1-ADP
   rate = compartment * f43(r43_k3, P2Y_1, ADP, r43_Kd, P2Y_1_ADP)
44. r44_P2Y1·Gq·GDP binding ADP: P2Y_1-G_q-GDP + ADP <=> P2Y_1-ADP-G_q-GDP
   rate = compartment * f44(r44_k3, P2Y_1_G_q_GDP, ADP, r44_Kd, r44_gamma, P2Y_1_ADP_G_q_GDP)
45. r45_P2Y1* binding ADP: P2Y*_1 + ADP <=> P2Y*_1-ADP
   rate = compartment * f45(r45_alpha, r45_k3, P2Y__1, ADP, r45_Kd, P2Y__1_ADP)
46. r46_P2Y1*·Gq·GDP binding ADP: P2Y*_1-G_q-GDP + ADP <=> P2Y*_1-ADP-G_q-GDP
   rate = compartment * f46(r46_alpha, r46_k3, P2Y__1_G_q_GDP, ADP, r46_Kd, r46_delta, r46_gamma, P2Y__1_ADP_G_q_GDP)
47. r47_P2Y1*·Gq·GDP releasing GDP: P2Y*_1-G_q-GDP <=> P2Y*_1-G_q + GDP
   rate = compartment * f47(r47_k1, P2Y__1_G_q_GDP, r47_k_1, P2Y__1_G_q, GDP)
48. r48_P2Y1*·Gq binding GTP: P2Y*_1-G_q + GTP <=> P2Y*_1-G_q-GTP
   rate = compartment * f48(r48_k1, P2Y__1_G_q, GTP, r48_k_1, P2Y__1_G_q_GTP)
49. r49_P2Y1*·ADP·Gq·GDP releasing GDP: P2Y*_1-ADP-G_q-GDP <=> P2Y*_1-ADP-G_q + GDP
   rate = compartment * f49(r49_k1, P2Y__1_ADP_G_q_GDP, r49_k_1, P2Y__1_ADP_G_q, GDP)
50. r50_P2Y1*·ADP·Gq binding GTP: P2Y*_1-ADP-G_q + GTP <=> P2Y*_1-ADP-GTP
   rate = compartment * f50(r50_k1, P2Y__1_ADP_G_q, GTP, r50_k_1, P2Y__1_ADP_GTP)
51. r51_P2Y1*·Gq·GTP releasing Gq·GTP: P2Y*_1-G_q-GTP <=> P2Y*_1 + G_q-GTP
   rate = compartment * f51(r51_k1, P2Y__1_G_q_GTP, r51_k_1, P2Y__1, G_q_GTP)
52. r52_P2Y1*·ADP·Gq·GTP releasing Gq·GTP: P2Y*_1-ADP-G_q-GTP <=> P2Y*_1-ADP + G_q-GTP
   rate = compartment * f52(r52_k1, P2Y__1_ADP_G_q_GTP, r52_k_1, P2Y__1_ADP, G_q_GTP)
53. r53_Gq·GTP autohydrolysis: G_q-GTP <=> G_alpha-GDP + G_beta_gamma
   rate = compartment * f53(r53_k_GTP, G_q_GTP, k, G_alpha_GDP, G_beta_gamma)
   with k = 0
54. r54_Activated Gq subunit association: G_alpha-GTP + G_beta_gamma <=> G_q-GTP
   rate = compartment * f54(r54_k1, G_alpha_GTP, G_beta_gamma, r54_k_1, G_q_GTP)
55. r55_Unactivated Gq subunit association: G_alpha-GDP + G_beta_gamma <=> G_q-GDP
   rate = compartment * f55(r55_k1, G_alpha_GDP, G_beta_gamma, r55_k_1, G_q_GDP)
56. r56_PLC-þ binding Gq·GTP: PLC-B + G_q-GTP <=> PLC-B*-G_q-GTP
   rate = compartment * f56(r56_k1, PLC_B_0, G_q_GTP, r56_k_1, PLC_B__G_q_GTP)
57. r57_PLC-þ* hydrolyzing Gq·GTP: PLC-B*-G_q-GTP => PLC-B-G_q-GDP
   rate = compartment * f57(r57_kcat, PLC_B__G_q_GTP)
58. r58_PLC-þ releasing Gq·GDP: PLC-B-G_q-GDP <=> PLC-B + G_q-GDP
   rate = compartment * f58(r58_k1, PLC_B_G_q_GDP, r58_k_1, PLC_B_0, G_q_GDP)

Rules and equations
- P0 = (0.9 * IP3Ra / IP3R_total + 0.1 * pIP3R0 / IP3R_total)^4
- Psi_IM = RT_zF * ln(Ca_dts / Ca_cyt)
- Psi_PM = RT_zF * ln(Ca_prp / Ca_cyt)

Functions
- f57(kcat, PLC_B_star_Gq_GTP) = kcat * PLC_B_star_Gq_GTP
- f58(k1, PLC_B_Gq_GDP, k_1, PLC_b, Gq_GDP) = k1 * PLC_B_Gq_GDP - k_1 * PLC_b * Gq_GDP
- f01(k1f, Serca_e2, k1r, Serca_e1) = k1f * Serca_e2 - k1r * Serca_e1
- f02(k1, SERCA_e1, Ca_cyt, kr, SERCA_E1_Ca_2) = k1 * SERCA_e1 * Ca_cyt * Ca_cyt - kr * SERCA_E1_Ca_2
- f03(k, SERCA_e1_Ca, kr, SERCA_e1_P_Ca) = k * SERCA_e1_Ca - kr * SERCA_e1_P_Ca
- f04(k, SERCA_e1_P_Ca, kr, SERCA_e2_P_Ca) = k * SERCA_e1_P_Ca - kr * SERCA_e2_P_Ca
- f05(k, SERCA_e2_P_Ca, kr, SERCA_e2_p, Ca_dts) = k * SERCA_e2_P_Ca - kr * SERCA_e2_p * Ca_dts * Ca_dts
- f06(k, SERCA_e2_P, kr, SERCA_e2) = k * SERCA_e2_P - kr * SERCA_e2
- f07(IP3Rn, Ca_cyt, IP3Ri1, k1, L1, I2, L3, kr, I_2) = IP3Rn * (k1 * L1 + I2) * Ca_cyt / (L1 + Ca_cyt * (1 + L1 / L3)) - IP3Ri1 * (kr + I_2)
- f08(IP3Rn, IP3, Ca_cyt, IP3R0, k2, L3, I4, L1, k_2, I_4, L5) = IP3Rn * IP3 * (k2 * L3 + I4 * Ca_cyt) / (L3 + Ca_cyt * (1 + L3 / L1)) - IP3R0 * (k_2 + I_4 * Ca_cyt) / (1 + Ca_cyt / L5)
- f09(IP3R0, k4, L5, I6, Ca_cyt, IP3Ra, L1, k_4, I_6) = IP3R0 * (k4 * L5 + I6) * Ca_cyt / (L5 + Ca_cyt) - IP3Ra * L1 * (k_4 + I_6) / (L1 + Ca_cyt)
- f10(IP3Ra, k1, L1, I2, Ca_cyt, IP3Ri2, k_1, I_2) = IP3Ra * (k1 * L1 + I2) * Ca_cyt / (L1 + Ca_cyt) - IP3Ri2 * (k_1 + I_2)
- f11(IP3R0, k3, L5, Ca_cyt, IP3Rs, k_3) = IP3R0 * k3 * L5 / (L5 + Ca_cyt) - IP3Rs * k_3
- f12(N_IP3R, P0, gamma_IP3R, e, psi_IM) = N_IP3R * P0 * gamma_IP3R * e * psi_IM
- f13(SA_PM, gamma_leak, psi_PM) = SA_PM * gamma_leak * psi_PM
- f14(k1, PLC_b_star, Pi, k_1, PLC_b_star_PI) = k1 * PLC_b_star * Pi - k_1 * PLC_b_star_PI
- f15(kcat, PLC_b_Pi) = kcat * PLC_b_Pi
- f16(k1, PLC_B_star, PIP, k_1, PLC_B_star_PIP) = k1 * PLC_B_star * PIP - k_1 * PLC_B_star_PIP
- f17(kcat, PLC_B_star_PIP) = kcat * PLC_B_star_PIP
- f18(k1, PLC_b_star, PIP_2, k_1, PLC_b_star_PIP_2) = k1 * PLC_b_star * PIP_2 - k_1 * PLC_b_star_PIP_2
- f19(kcat, PLC_b_star_PIP_2) = kcat * PLC_b_star_PIP_2
- f20(kcat, PIK, Pi, Km) = kcat * PIK * Pi / (Km + Pi)
- f21(kcat, PIPK, PIP, Km) = kcat * PIPK * PIP / (Km + PIP)
- f22(kcat, PIP_2_P, PIP_2, Km) = kcat * PIP_2_P * PIP_2 / (Km + PIP_2)
- f23(kcat, IPP, I1P, Km) = kcat * IPP * I1P / (Km + I1P)
- f24(kcat, IPP, I4P, Km) = kcat * IPP * I4P / (Km + I4P)
- f25(kcat, IP_2_P, IP_2, Km) = kcat * IP_2_P * IP_2 / (Km + IP_2)
- f26(kcat, IP_3_P, IP_3, Km) = kcat * IP_3_P * IP_3 / (Km + IP_3)
- f27(kcat, DGK, DAG, Km) = kcat * DGK * DAG / (Km + DAG)
- f28(Kcat, CDS, PA, CTP, Km1, Km2, I, CDPDG) = Kcat * CDS * PA * CTP / (Km1 * Km2 + Km1 * I + Km2 * CDPDG + I * CDPDG)
- f29(kcat, PIS, CDPDG, I, Km1, Km2) = kcat * PIS * CDPDG * I / (Km1 * Km2 + Km1 * I + Km2 * CDPDG + I * CDPDG)
- f30(k1, PKC, k_1, PKC_a) = k1 * PKC - k_1 * PKC_a
- f31(k1, PKC_Ca_cyt, k_1, PKC_a_Ca_cyt) = k1 * PKC_Ca_cyt - k_1 * PKC_a_Ca_cyt
- f32(k1, PKC_Ca_cyt_DAG, k_1, PKC_a_Ca_cyt_DAG) = k1 * PKC_Ca_cyt_DAG - k_1 * PKC_a_Ca_cyt_DAG
- f33(kon, PKC, CA_cyt, koff, PKC_Ca_cyt) = kon * PKC * CA_cyt - koff * PKC_Ca_cyt
- f34(kon, PKC_Ca_cyt, DAG, koff, PKC_Ca_cyt_DAG) = kon * PKC_Ca_cyt * DAG - koff * PKC_Ca_cyt_DAG
- f35(kon, PKC_a, Ca_cyt, koff, PKC_a_Ca_cyt) = kon * PKC_a * Ca_cyt - koff * PKC_a_Ca_cyt
- f36(kon, PKC_a_Ca_cyt, DAG, koff, PKC_a_Ca_cyt_DAG) = kon * PKC_a_Ca_cyt * DAG - koff * PKC_a_Ca_cyt_DAG
- f37(k1, P2Y1, Kact, P2Y1_star) = k1 * P2Y1 - k1 / Kact * P2Y1_star
- f38(alpha, k1, P2Y1_ADP, Kact, P2Y1_star_ADP) = alpha * k1 * P2Y1_ADP - k1 / Kact * P2Y1_star_ADP
- f39(beta, k1, P2Y1_Gq_GDP, Kact, P2Y1_star_Gq_GDP) = beta * k1 * P2Y1_Gq_GDP - k1 / Kact * P2Y1_star_Gq_GDP
- f40(alpha, beta, delta, k1, P2Y1_ADP_Gq_GDP, Kact, P2Y1_star_ADP_Gq_GDP) = alpha * beta * delta * k1 * P2Y1_ADP_Gq_GDP - k1 / Kact * P2Y1_star_ADP_Gq_GDP
- f41(beta, k11, P2Y1_star, Gq_GDP, Kg, P2Y1_star_Gq_GDP) = beta * k11 * P2Y1_star * Gq_GDP - k11 / Kg * P2Y1_star_Gq_GDP
- f42(beta, k11, P2Y1_star_ADP, Gq_GDP, delta, gamma, Kg, P2Y1_star_Gq_GDP) = beta * k11 * P2Y1_star_ADP * Gq_GDP - k11 / (delta * gamma * Kg) * P2Y1_star_Gq_GDP
- f43(k3, P2Y1, ADP, Kd, P2Y1_ADP) = k3 * P2Y1 * ADP - Kd * k3 * P2Y1_ADP
- f44(k3, P2Y1_Gq_GDP, ADP, kd, gamma, P2Y1_ADP_Gq_GDP) = k3 * P2Y1_Gq_GDP * ADP - kd * k3 / gamma * P2Y1_ADP_Gq_GDP
- f45(alpha, k3, P2Y1_star, ADP, kd, P2Y1_star_ADP) = alpha * k3 * P2Y1_star * ADP - kd * k3 * P2Y1_star_ADP
- f46(alpha, k3, P2Y1_star_Gq_GDP, ADP, kd, delta, gamma, P2Y1_star_ADP_Gq_GDP) = alpha * k3 * P2Y1_star_Gq_GDP * ADP - kd * k3 / (delta * gamma) * P2Y1_star_ADP_Gq_GDP
- f47(k1, P2Y1_star_Gq_GDP, k_1, P2Y1_star_Gq, GDP) = k1 * P2Y1_star_Gq_GDP - k_1 * P2Y1_star_Gq * GDP
- f48(k1, P2Y1_star_Gq, GTP, k_1, P2Y1_star_Gq_GTP) = k1 * P2Y1_star_Gq * GTP - k_1 * P2Y1_star_Gq_GTP
- f49(k1, P2Y1_star_ADP_Gq_GDP, k_1, P2Y1_star_ADP_Gq, GDP) = k1 * P2Y1_star_ADP_Gq_GDP - k_1 * P2Y1_star_ADP_Gq * GDP
- f50(k1, P2Y1_star_ADP_Gq, GTP, k_1, P2Y1_star_ADP_Gq_GTP) = k1 * P2Y1_star_ADP_Gq * GTP - k_1 * P2Y1_star_ADP_Gq_GTP
- f51(k1, P2Y1_star_Gq_GTP, k_1, P2Y1_star, Gq_GTP) = k1 * P2Y1_star_Gq_GTP - k_1 * P2Y1_star * Gq_GTP
- f52(k1, P2Y1_Star_ADP_Gq_GTP, k_1, P2Y1_star, Gq_GTP) = k1 * P2Y1_Star_ADP_Gq_GTP - k_1 * P2Y1_star * Gq_GTP
- f53(k_GTP, Gq_GTP, k, G_alpha_GDP, G_beta_gamma) = k_GTP * Gq_GTP + 0 * k * G_alpha_GDP * G_beta_gamma
- f54(k1, G_alpha_GTP, G_beta_gamma, k_1, Gq_GTP) = k1 * G_alpha_GTP * G_beta_gamma - k_1 * Gq_GTP
- f55(k1, G_alpha_GDP, G_beta_gamma, k_1, Gq_GDP) = k1 * G_alpha_GDP * G_beta_gamma - k_1 * Gq_GDP
- f56(k1, PLC_B, Gq_GTP, k_1, PLC_b_star_Gq_GTP) = k1 * PLC_B * Gq_GTP - k_1 * PLC_b_star_Gq_GTP

Parameters
r01_k1 = 600; r01_k_1 = 600; r02_k1 = 1e+15; r02_k_1 = 10; r03_k1 = 700; r03_k_1 = 5; r04_k1 = 600; r04_k_1 = 50; r05_k1 = 1000; r05_k_1 = 4e+09; r06_k1 = 500; r06_k_1 = 1
r07_k1 = 0.64; r07_L1 = 0.12; r07_I2 = 1.7; r07_L3 = 0.025; r07_k_1 = 0.04; r07_I_2 = 0.8; r08_k2 = 37.4; r08_I4 = 1.7; r08_k_2 = 1.4; r08_I_4 = 2.5; r08_L5 = 54.7; r09_k4 = 4
r09_L5 = 54.7; r09_I6 = 4707; r09_L1 = 0.12; r09_k_4 = 0.54; r09_I_6 = 11.4; r10_k1 = 0.64; r10_L1 = 0.12; r10_I2 = 1.7; r10_k_1 = 0.04; r10_I_2 = 0.8; r11_k3 = 11; r11_L5 = 54.7
r11_k_3 = 29.8; gamma_IP3R = 10; gamma_leak = 0.7; r14_k1 = 1e+08; r14_k_1 = 70499; r15_kcat = 1.43; r16_k1 = 1e+08; r16_k_1 = 19000; r17_kcat = 0.35; r18_k1 = 1e+08; r18_k_1 = 49990; r19_kcat = 9.8505
r20_Km = 0.016; r20_kcat = 2.77; r21_Km = 0.01; r21_kcat = 1.021; r22_Km = 250; r22_kcat = 1; r23_Km = 0.12; r23_kcat = 1; r24_Km = 0.12; r24_kcat = 1; r25_Km = 0.9; r25_kcat = 0.05
r26_Km = 24; r26_kcat = 31; r27_Km = 0.25; r27_kcat = 0.26; r28_Km1 = 0.5; r28_Km2 = 1; r28_kcat = 8.9; r29_Km1 = 13; r29_Km2 = 0.28; r29_kcat = 13.6; r30_k1 = 1; r30_k_1 = 2
r31_k1 = 1.3; r31_k_1 = 3.5; r32_k1 = 1; r32_k_1 = 0.1; r33_kon = 600000; r33_koff = 0.5; r34_kon = 8000; r34_koff = 8.6348; r35_kon = 600000; r35_koff = 0.5; r36_kon = 8000; r36_koff = 8.6348
r37_k1 = 7.9; r37_Kact = 0.0001; r38_alpha = 3.35; r38_k1 = 7.9; r38_Kact = 0.0001; r39_beta = 6.62; r39_k1 = 7.9; r39_Kact = 0.0001; r40_alpha = 3.35; r40_beta = 6.62; r40_delta = 9.85; r40_k1 = 7.9
r40_Kact = 0.0001; r41_beta = 6.62; r41_k11 = 0.59; r41_Kq = 0.032; r42_beta = 6.62; r42_k11 = 0.59; r42_delta = 9.85; r42_gamma = 9.39; r42_Kg = 0.032; r43_k3 = 9.6e+07; r43_Kd = 99; r44_k3 = 9.6e+07
r44_Kd = 99; r44_gamma = 9.39; r45_alpha = 3.35; r45_k3 = 9.6e+07; r45_Kd = 99; r46_alpha = 3.35; r46_k3 = 9.6e+07; r46_Kd = 99; r46_delta = 9.85; r46_gamma = 9.39; r47_k1 = 17.8; r47_k_1 = 1e+06
r48_k1 = 100000; r48_k_1 = 8; r49_k1 = 17.8; r49_k_1 = 1e+06; r50_k1 = 100000; r50_k_1 = 8; r51_k1 = 850; r51_k_1 = 1e+07; r52_k1 = 850; r52_k_1 = 1e+07; r53_k_GTP = 0.013; r54_k1 = 0.1
r54_k_1 = 7.78; r55_k1 = 0.1; r55_k_1 = 7.78; r56_k1 = 1.61; r56_k_1 = 0.19; r57_kcat = 25; r58_k1 = 100000; r58_k_1 = 100; Missing_r08_L3 = 0.025; Missing_r08_L1 = 0.12; N_IP3R = 0; RT_zF (RT/zF) = 0
e = 6.24e+18; SA_PM = 0